2-methylharmine
Macaca mulatta, Comparative Toxicogenomics Database, MeSH C030769

2-methylharmine analog binds to protein:
- MAOA (PMID 9290071)
